# N6-Methyl-L-lysine
KEGG compound C02728

Properties
  Formula: C7H16N2O2
  Exact mass: 160.1212
  Mol weight: 160.21

Reactions
  N6-Methyl-L-lysine + H2O + Oxygen <=> L-Lysine + Formaldehyde + Hydrogen peroxide (R00612, EC 1.5.3.4)

Cross-references
  PubChem: 5690
  ChEBI: 17604
  PDB-CCD: MLZ[PDBj]
  J-GLOBAL: J80.069D
